Regulon: PdxW regulon
Organism: Mycobacterium avium 104
Source: RegPrecise 3
Regulator type: Transcription factor
Size: 2 genes in 2 operons
Method: comparative genomics reconstruction; positions are relative to the first gene's start codon
Biological process: Pyridoxine/pyridoxal homeostasis
Regulator family: GntR/MocR
Regulator locus tag: MAV_3214
Regulog: PdxW - Mycobacteriaceae

Regulated operons:
Operon pdxO
  Site: TATGTACTAGGACAAA at -21 (score 5.5)
  pdxO (MAV_3215): Pyridoxamine 5'-phosphate oxidase-related, FMN-binding
Operon pdxW
  Site: TTTGTCCTAGTACATA at -25 (score 5.5)
  pdxW (MAV_3214): Predicted transcriptional regulator of pyridoxine metabolism, GntR/MocR family
